Ortholog: diacylglycerol O-acyltransferase / trehalose O-mycolyltransferase / mycolyltransferase Ag85
KEGG ortholog K18851
Symbol: fbp
EC: 2.3.1.20, 2.3.1.122, 2.3.1.-

Reactions catalysed:
Triacylglycerol + CoA <=> 1,2-Diacyl-sn-glycerol + Acyl-CoA (R02251)
2 Trehalose monomycolate <=> alpha,alpha-Trehalose + Trehalose dimycolate (R13277)
Trehalose monomycolate + AGP <=> alpha,alpha-Trehalose + mAGP (R13278)
Trehalose monomycolate + D-Glucose <=> alpha,alpha-Trehalose + Glucose monomycolate (R13280)

Pathways:
Mycolic acid biosynthesis (map00074)
Glycerolipid metabolism (map00561)
Arabinogalactan biosynthesis - Mycobacterium (map00572)
Metabolic pathways (map01100)
Biosynthesis of secondary metabolites (map01110)

Modules:
Mycolic acid biosynthesis, meromycolic acid + alpha-carboxyacyl-CoA + trehalose => TMM => TDM/mAGP/GMM (M00887)

Functional classification:
Enzymes > 2. Transferases > 2.3  Acyltransferases > 2.3.1  Transferring groups other than aminoacyl groups > 2.3.1.20  diacylglycerol O-acyltransferase
Enzymes > 2. Transferases > 2.3  Acyltransferases > 2.3.1  Transferring groups other than aminoacyl groups > 2.3.1.122  trehalose O-mycolyltransferase

Genes in model organisms:
Mycobacterium tuberculosis H37Rv: fbpC, fbpB, fbpA

Cross-references:
COG: COG0627
GO: 0004144 0050348

References:
Elamin AA et al. The Mycobacterium tuberculosis Ag85A is a novel diacylglycerol acyltransferase involved in lipid body formation. Mol Microbiol 81:1577-92 (2011) doi:10.1111/j.1365-2958.2011.07792.x
Jackson M et al. Inactivation of the antigen 85C gene profoundly affects the mycolate content and alters the permeability of the Mycobacterium tuberculosis cell envelope. Mol Microbiol 31:1573-87 (1999) doi:10.1046/j.1365-2958.1999.01310.x
Puech V et al. Evidence for a partial redundancy of the fibronectin-binding proteins for the transfer of mycoloyl residues onto the cell wall arabinogalactan termini of  Mycobacterium tuberculosis. Mol Microbiol 44:1109-22 (2002) doi:10.1046/j.1365-2958.2002.02953.x
Matsunaga I et al. Mycolyltransferase-mediated glycolipid exchange in Mycobacteria. J Biol Chem 283:28835-41 (2008) doi:10.1074/jbc.M805776200
